Role of ceramidases in ceramide metabolism
Elusive Roles of the Different Ceramidases in Human Health, Pathophysiology, and Tissue Regeneration. Carolina Duarte, et al. Cells. 2020 Jun;9(6):1379. PMC7349419, F1

Role of ceramidases in ceramide metabolism. Ceramide in mammalian cells may be generated: (1) via the de novo synthesis pathway, which begins with the condensation of L-serine and Palmitoyl-CoA); (2) by the hydrolysis of sphingomyelin and glucosylceramide; or (3) from the dephosphorylation of ceramide-1-phosphate. Ceramidase is an enzyme that cleaves fatty acids from ceramide, producing sphingosine. Sphingosine may then be phosphorylated by a sphingosine kinase to form sphingosine-1-phosphate. SMase—sphingomyelinase; GCS—glucosylceramide synthase.
